Curated chemical-gene interactions, Comparative Toxicogenomics Database
Organism: Mus musculus

The compound results in increased expression of mRNA:
- Ca13, Ccnb1, Fosl1, Il1rl1, Jun, Junb, Mcm3, Pik3r5, Prl2c3, Rad51ap1, Scarb1, Slc2a1, Tfrc, Vegfa (PMID 19000923)

Compound: Sulfadimethoxine (MeSH D013412)
